# Cliprofen (USAN/INN)
KEGG drug D03540

Properties:
Formula: C14H11ClO3S
Exact mass: 294.0117
Mol weight: 294.75

Efficacy:
Anti-inflammatory

Class:
Anti-inflammatory
DG01504  Nonsteroidal anti-inflammatory drug (NSAID)
DG01908  Anti-inflammatory drug, propionic acid derivative

Classification:
Drug groups > Anti-inflammatory > DG01504  Nonsteroidal anti-inflammatory drug (NSAID) > DG01908  Anti-inflammatory drug, propionic acid derivative

Cross-references:
CAS: 51022-75-4
PubChem: 47205850
LigandBox: D03540
J-GLOBAL: J10.283K
